# 6-deoxyerythronolide-B,reduced ferredoxin:oxygen oxidoreductase
KEGG reaction R05270

Equation:
6-Deoxyerythronolide B + 2 Reduced ferredoxin + 2 H+ + Oxygen <=> Erythronolide B + 2 Oxidized ferredoxin + H2O

Compounds:
  H2O (C00001, H2O)
  Oxygen (C00007, O2)
  H+ (C00080, H)
  Reduced ferredoxin (C00138)
  Oxidized ferredoxin (C00139)
  6-Deoxyerythronolide B (C03240, C21H38O6)
  Erythronolide B (C06635, C21H38O7)

Substrate-product pairs:
  6-Deoxyerythronolide B / Erythronolide B (RC01315)

Pathways:
  Biosynthesis of 12-, 14- and 16-membered macrolides (map00522)
  Metabolic pathways (map01100)
  Biosynthesis of secondary metabolites (map01110)

Modules:
  Erythromycin biosynthesis, propanoyl-CoA + methylmalonyl-CoA => deoxyerythronolide B => erythromycin A/B (M00774)

Enzymes:
  6-deoxyerythronolide B hydroxylase (EC 1.14.15.35)

Orthologs:
  6-deoxyerythronolide B hydroxylase (eryF, CYP107A, K14366)

Cross-references:
  RHEA: 40302
